Reaction: 19-hydroxytestosterone (MNXM1104220) + Oxidized flavoprotein (MNXM729105) + H2O (WATER) = testosterone (MNXM1363892) + Reduced flavoprotein (MNXM728241) + O2 (MNXM735438)
Not balanced or not checked.
Compounds:
- 19-hydroxytestosterone (MNXM1104220; chebi:798), C19H28O3, charge 0, SMILES C[C@]12CC[C@H]3[C@@H](CCC4=CC(=O)CC[C@@]43CO)[C@@H]1CC[C@@H]2O
- Oxidized flavoprotein (MNXM729105; seedM:cpd12264)
- H2O (WATER; mnx:WATER), H2O, charge 0, SMILES [H]O[H]
- testosterone (MNXM1363892; chebi:17347), C19H28O2, charge 0, SMILES C[C@]12CC[C@H]3[C@@H](CCC4=CC(=O)CC[C@@]43C)[C@@H]1CC[C@@H]2O
- Reduced flavoprotein (MNXM728241; seedM:cpd12238)
- O2 (MNXM735438; chebi:15379), O2, charge 0, SMILES O=O

The same reaction in each source database:
- ModelSEED: O2 + Testosterone + Reduced flavoprotein = H2O + 19-Hydroxytestosterone + Oxidized flavoprotein

Names: testosterone,reduced-flavoprotein:oxygen 19-oxidoreductase; Aromatase; R02501; unspecific monooxygenase
EC numbers: 1.14.14.1 (unspecific monooxygenase)
Source identifiers: ModelSEED rxn11958
MetaNetX MNXR147679
